Possible Homo sapiens genes, matched automatically to the figure's text: TIRAP, MYD88, TRAF6, NLRP3, IL1B

Caption: Crosstalk between TLR4, NLRP3 inflammasome, and complement promotes neuroinflammation in Alzheimer's disease. Priming of the inflammasome occurs when the transcription factor, NF-kB, is activated, triggering the production of both NLRP3 and Pro-IL-1β. NF-kB can be activated via the TLR/IL-1R MyD88-dependent pathway and the C3/C5 MAPK pathway. The TLR pathway can be induced by a bacterial component, such as LPS, and the MAPK pathway can be induced by C3a/C5a binding to their respective receptors. The activation of NF-kB through complement, TLR and IL-1R pathways may create a synergistic increase in pro-inflammatory factors. The inflammasome can be activated in several ways, including an increase of endogenous damage-associated and pathogen-associated molecular patterns or an efflux of potassium or chloride ions. Additionally, aggregated fibrillary Aβ engulfed by the microglia can damage the lysosome and leak into the cytoplasm, also contributing to the activation of the inflammasome. Activation of the inflammasome can induce pyroptosis, leading to the secretion of IL-1β and ASC specks. ASC specks bind to Aβ and seed the surrounding parenchyma leading to further Aβ aggregation. Aggregated Aβ can also bind to TLR and induce activation of the MyD88 pathway. Likewise, IL-1β secreted from the pyroptotic microglia can bind to IL-1R and induce activation of the MyD88 pathway. The induction of the MyD88 pathway through the by-products of microglial pyroptosis may lead to a vicious cycle of inflammasome priming, inflammasome activation and pyropotosis that will exacerbate Aβ pathology.
Paper: TLR4 Cross-Talk With NLRP3 Inflammasome and Complement Signaling Pathways in Alzheimer's Disease. Junling Yang, et al. Front Immunol. 2020;11:724. PMC7190872, F2
Pathway figure: Crosstalk between TLR4, NLRP3 inflammasome, and complement promotes neuroinflammation in Alzheimer's disease
